Genomic characterization of intracranial teratomas using whole genome sequencing
Genomic characterization of intracranial teratomas using whole genome sequencing. Chao Zhang, et al. Front Oncol. 2022;12:1013722. PMC9706722, F3

Landscape of structural genomic alterations in signaling pathway. (A) Frequency of recurrent mutations and copy number alterations in intracranial teratomas ranked by their prevalence. (B) Pathway diagrams showing the percentage of samples from each intracranial teratoma subtype with structural genomic alterations in major genes from HIPPO, TP53, MYC, TGF-β, NOTCH, mTOR, RTK-RAS and WNT pathways. Red and blue mean oncogene and tumor suppressor, respectively.

Automatic matches of the figure's words to Homo sapiens gene names (unchecked): MTOR, MYC, PORCN, TEAD4, AMER1, MXD4, PTEN, PIK3CA, PPP2R1A, STK11, MYCN, RICTOR, MXD1, MAX, APH1A, BRCA2, MGA, E2F1, LZTR1, TCF7L1, PSEN2, JAG2, SFRP1, SFRP2, TGFBR1, NCOR1, NF1, TP53, FLT3, FGFR1, KRAS, FAT2, ARAF, FGFR3, NTRK1, RPS6KA3, CHEK2, ATM, PTPN14, DCHS1, DCHS2
